iAM_Pb448: Transport, Mitochondrial
Organism: Plasmodium berghei
23 reactions and 9 genes.
The model file names no subsystems; reactions are grouped by the subsystem or pathway that their identifiers have in BiGG, VMH, KEGG or MetaCyc, so a group may be only a fragment of its pathway.

1. Acetyl-CoATransporter(mito/cytosol)
   Acetyl-CoA [cytosol] ⇌ Acetyl-CoA [mitochondria]
   Genes: PBANKA_051980

2. S adenosyl L homocysteine reversible transport  mitochondrial
   S-Adenosyl-L-homocysteine [cytosol] ⇌ S-Adenosyl-L-homocysteine [mitochondria]

3. Dicarboxylate/tricarboxylate carrier (mal:akg), mitochondrial
   2-Oxoglutarate [mitochondria] + L-Malate [cytosol] ⇌ 2-Oxoglutarate [cytosol] + L-Malate [mitochondria]
   Genes: PBANKA_070670

4. S Adenosyl L methionine reversible transport  mitochondrial
   S-Adenosyl-L-methionine [cytosol] ⇌ S-Adenosyl-L-methionine [mitochondria]
   Genes: PBANKA_145500

5. Glycerol transport
   Glycerol [cytosol] ⇌ Glycerol [mitochondria]

6. Glycine passive transport to mitochondria
   Glycine [cytosol] ⇌ Glycine [mitochondria]

7. Glutathione(ox)transport,mitochondrial
   Oxidized glutathione [cytosol] ⇌ Oxidized glutathione [mitochondria]

8. Mitochondrial Carrier (MC) TCDB:2.A.29.21.1
   GDP [mitochondria] + GTP [cytosol] ⇌ GDP [cytosol] + GTP [mitochondria]
   Genes: PBANKA_020510 or PBANKA_114460

9. H2O transport  mitochondrial
   H2O [cytosol] ⇌ H2O [mitochondria]

10. NH3 mitochondrial transport
   Ammonium [cytosol] ⇌ Ammonium [mitochondria]

11. O2 transport  diffusion
   O2 [cytosol] ⇌ O2 [mitochondria]

12. ADP/ATP transporter, mitochondrial, EC 2.7.4.6
   ADP [cytosol] + ATP [mitochondria] ⇌ ADP [mitochondria] + ATP [cytosol]
   Genes: PBANKA_052020 or PBANKA_020510 or PBANKA_114460

13. CO2 transport  diffusion   mitochondrial
   CO2 [cytosol] ⇌ CO2 [mitochondria]

14. CoA transporter  mitochondrial   irreversible
   CoA [cytosol] ⇌ CoA [mitochondria]

15. Iron  II  transport
   Fe2+ [mitochondria] ⇌ Fe2+ [cytosol]

16. Farnesyl diphosphate transport  mitochondrial
   Farnesyl diphosphate [cytosol] ⇌ Farnesyl diphosphate [mitochondria]

17. Protoheme transport (mitochondria)
   Protoheme [mitochondria] ⇌ Protoheme [cytosol]

18. Pyruvate mitochondrial transport via proton symport
   H+ [cytosol] + Pyruvate [cytosol] ⇌ H+ [mitochondria] + Pyruvate [mitochondria]
   Genes: PBANKA_133360 or PBANKA_135420

19. Transport reaction
   L-Serine [cytosol] ⇌ L-Serine [mitochondria]

20. 4 Hydroxybenzoate mitochondrial transport
   4-Hydroxybenzoate [cytosol] ⇌ 4-Hydroxybenzoate [mitochondria]

21. Mitochondrial Carrier (MC) TCDB:2.A.29.7.2
   Citrate [cytosol] + Succinate [mitochondria] ⇌ Citrate [mitochondria] + Succinate [cytosol]
   Genes: PBANKA_143870

22. Citrate transport  mitochondrial
   Citrate [cytosol] + Isocitrate [mitochondria] ⇌ Citrate [mitochondria] + Isocitrate [cytosol]
   Genes: PBANKA_143870

23. Citratetransporter,mitochondrial
   Citrate [mitochondria] ⇌ Citrate [cytosol]
   Genes: PBANKA_143870

Genes: PBANKA_051980, PBANKA_070670, PBANKA_145500, PBANKA_020510, PBANKA_114460, PBANKA_052020, PBANKA_143870, PBANKA_133360, PBANKA_135420